Type: protein
Organism: Homo sapiens

Targets:
[this protein] up-regulates the activity of GNA13 by binding. PMID 35302493
[this protein] up-regulates the activity of GNAI1 by binding. PMID 35302493
[this protein] up-regulates the activity of GNAI2 by binding. PMID 35302493
[this protein] up-regulates the activity of GNAO1 by binding. PMID 35302493
[this protein] up-regulates the activity of GNAZ by binding. PMID 35302493

Regulator: HCAR2
Identifier: Q8TDS4
Protein name: Hydroxycarboxylic acid receptor 2